Hax1 (MGI:MGI:1346319)
Organism: Mus musculus
Type: Gene Ontology causal activity model

Annotated activities:
- Hax1 acts causally upstream of or within cell surface receptor signaling pathway [author statement supported by traceable reference: PMID 9058808]
Other statements:
- Hax1 (located in mitochondrion (part of brain)) [high throughput direct assay: PMID 14651853]
- Hax1 (located in mitochondrion (part of heart)) [high throughput direct assay: PMID 14651853]
- Hax1 (located in mitochondrion (part of liver)) [high throughput direct assay: PMID 14651853]
- Hax1 (located in mitochondrion (part of metanephros)) [high throughput direct assay: PMID 14651853]
- Hax1 (located in mitochondrion) [direct assay: PMID 9058808]